Pathway figure: Review of Omics Studies on Arboviruses: Alphavirus, Orthobunyavirus and Phlebovirus
Paper: A Review of Omics Studies on Arboviruses: Alphavirus, Orthobunyavirus and Phlebovirus. Rafaela dos S. Peinado, et al. Viruses. 2022 Oct;14(10):2194. PMC9607206, F6
Candidate Homo sapiens genes, from OCR of the figure and alias matching: TLR8, TLR7, IRF3, TRAF3, IRF7, TLR3, MAVS, TRAF6, IRF8, MYD88

Caption: Proposed CHIKV signalling cascades. Engagement of the pathogen receptors in cells (TLR-X) and (RIG-I) induces a cascade that activates the type I interferons. Recognition of viral RNA in the endosomes of infected cells leads to the recruitment of adaptor proteins such as MyD88. This results in activating several signalling cascades and the phosphorylation of transcription factors: IRF3, IRF7 and NF-kB (Nuclear factor kappa B). When phosphorylated, these transcription factors can translocate from the cytosol into the nucleus and induce the transcription of type I interferons (IFN-α and IFN-β) and proinflammatory cytokines (IL-1b, IL-6, TNF-α). CHIK nsP2, E2 and E1 proteins suppress IFN-β through the MDA5-RIG-I pathway. Created with BioRender.com (Accessed on 11 September 2022).
